# Thiamphenicol (JAN/USAN/INN)
KEGG drug D01407
Also called: Armai (TN); Thiocymetin (TN)

[Properties]
- Formula: C12H15Cl2NO5S
- Exact mass: 355.0048
- Mol weight: 356.22

[Efficacy]
- Antibacterial, Protein biosynthesis inhibitor

[Targets]
- 50S ribosomal subunit

[Pathways of the targets]
- Ribosome (ko03010)

[Class]
- Antibacterial
- DG01576  Amphenicol type antibacterial

[Classification]
- Anatomical Therapeutic Chemical (ATC) classification > J ANTIINFECTIVES FOR SYSTEMIC USE > J01 ANTIBACTERIALS FOR SYSTEMIC USE > J01B AMPHENICOLS > J01BA Amphenicols > J01BA02 Thiamphenicol
- Drug groups > Antibacterial > DG01576  Amphenicol type antibacterial > DG00516  Thiamphenicol
- Antimicrobials > Antibacterials > Protein biosynthesis inhibitor > Amphenicol

[Comment]
- Amphenicol derivative
- Same as: C12853
- ATC code: J01BA02
- Chemical structure group: DG00516

[Cross-references]
- CAS: 15318-45-3
- PubChem: 7848470
- ChEBI: 32215
- PDB-CCD: TH8[PDBj]
- LigandBox: D01407
- NIKKAJI: J9.286J
